MAF1: pathway-derived functional interactions
Reactome functional interaction network. Organism: Homo sapiens.

- MAF1 acts on and is inhibited (-) by [activation, inhibition] CHD3, CHD4, HDAC1, HDAC2, HDAC3, HDAC5, HDAC7, JUN, MBD3, MECOM, MTA1, MTA2, MTA3, NR2E1, RBBP4, RBBP7, SALL4, SNAI1, SNAI2.
- MAF1 is functionally linked, without direction, to [catalysis, inhibition] LAMTOR1, LAMTOR2, LAMTOR3, LAMTOR4, LAMTOR5, MLST8, MTOR, RHEB, RPTOR, RRAGA, RRAGB, RRAGC, RRAGD, SLC38A9.
- MAF1 is functionally linked, without direction, to [same reaction] ATF2, EGR1, PPARG, TP53.